Water Pollutants, Chemical
Lamellidens marginalis, Comparative Toxicogenomics Database, MeSH D014874

Effects on cell and tissue processes:
- Water Pollutants, Chemical results in decreased acetylcholinesterase activity, in Muscles (PMID 28537033)
- [Water Pollutants, Chemical results in decreased acetylcholinesterase activity] which results in decreased hydrolysis of Acetylcholine, in Muscles (PMID 28537033)
- [Water Pollutants, Chemical results in increased glutathione transferase activity] which results in increased glutathione derivative biosynthetic process, in Muscles (PMID 28537033)
- Water Pollutants, Chemical results in increased glutathione transferase activity, in Muscles (PMID 28537033)
- [Water Pollutants, Chemical results in increased L-lactate dehydrogenase activity] which results in increased lactate biosynthetic process from pyruvate, in Muscles (PMID 28537033)
- Water Pollutants, Chemical results in increased lipid oxidation, in Muscles (PMID 28537033)
- [Water Pollutants, Chemical results in increased lipid oxidation] which results in increased abundance of Thiobarbituric Acid Reactive Substances, in Muscles (PMID 28537033)
- Water Pollutants, Chemical results in increased L-lactate dehydrogenase activity, in Muscles (PMID 28537033)
- Water Pollutants, Chemical results in increased positive regulation of catalase activity, in Muscles (PMID 28537033)
- Water Pollutants, Chemical results in increased positive regulation of malate dehydrogenase (decarboxylating) (NADP+) activity, in Muscles (PMID 28537033)
- Water Pollutants, Chemical results in increased positive regulation of superoxide dismutase activity, in Muscles (PMID 28537033)
- Water Pollutants, Chemical results in increased transaminase activity, in Muscles (PMID 28537033)
- [Water Pollutants, Chemical results in increased transaminase activity] which results in increased chemical synthesis of Oxaloacetic Acid, in Muscles (PMID 28537033)
- [Water Pollutants, Chemical results in increased transaminase activity] which results in increased chemical synthesis of Pyruvic Acid, in Muscles (PMID 28537033)
